Automatic matches of the figure's words to Homo sapiens gene names (unchecked): IFNG, IFNAR2, IFNGR2, IFNAR1, IFNGR1, JAK1, TYK2, JAK2, MYD88, TRADD, STAT1, STAT2, TRAF6, IK, IRF9, ATF2, TRAF2
Automatic matches of the figure's words to Mus musculus gene names (unchecked): Ifna, Ifng, Ifnar2, Ifngr2, Ifnar1, Ifngr1, Jak1, Tyk2, Jak2, Myd88, Tradd, Stat1, Stat2, Traf6, Ik, Irf9, Atf2, Traf2

Caption: IFNα/β and IFNγ activate parallel signaling pathways. IFNα/β binding to the type I IFN receptor activates TYK2 and JAK1 to phosphorylate STAT1 and STAT2, which heterodimerize, associate with IRF9, and bind to ISREs to activate transcription. Signaling through the type II IFN receptor occurs in a parallel pathway. When IFNγ binds its receptor, associated JAK1 and JAK2 kinases phosphorylate STAT1, which homodimerizes and translocates to the nucleus for transcriptional activation at GAS sequences. The TNFα and TLR signaling pathways act similarly to promote transcriptional changes; these pathways exhibit extensive crosstalk. TNFα receptor binding causes TRADD to recruit RIP and TRAF2, which activate IKK to phosphorylate IκBa, thereby releasing NF-κB. TNFα receptor signaling also activates MEKK1, which causes JNK to stimulate AP-1 and ATF2. AP-1 binds TPA DNA-response elements (TRE), while ATF2 binds cAMP-responsive elements (CRE). Infectious particles activate TLRs to signal through MyD88, which recruits IRAK which binds TRAF6 and activates NF-κB and JNK pathways.
Paper: Inflammatory signals regulate hematopoietic stem cells. Megan T. Baldridge, et al. Trends Immunol. ;32(2):57-65. PMC3042730, F2
Pathway figure: Inflammatory signals regulate hematopoietic stem cells
